EC 6.3.4.2, CTP synthase (SABIO-RK enzyme)
Other names: UTP:ammonia ligase (ADP-forming); UTP---ammonia ligase; cytidine triphosphate synthetase; uridine triphosphate aminase; cytidine 5'-triphosphate synthetase
Class: Ligases > Forming carbon-nitrogen bonds > Other carbon--nitrogen ligases

Reactions measured:
- ATP + NH3 + UTP <-> ADP + Phosphate + CTP
- ATP + H2O + L-Glutamine + UTP <-> ADP + Phosphate + L-Glutamate + CTP
- H2O + L-Glutamine <-> L-Glutamate + NH3
- H2O + L-gamma-Glutamyl hydrazide <-> L-Glutamate + Hydrazine
- H2O + L-gamma-Glutamyl hydroxamate <-> L-Glutamate + Hydroxylamine
- ATP + UTP + Hydrazine <-> ADP + Phosphate + N4-Amino-CTP
- ATP + UTP + Hydroxylamine <-> ADP + Phosphate + N4-Hydroxyl-CTP
- ATP + H2O + UTP + L-gamma-Glutamyl hydrazide <-> ADP + Phosphate + L-Glutamate + N4-Amino-CTP
- ATP + H2O + UTP + L-gamma-Glutamyl hydroxamate <-> ADP + Phosphate + L-Glutamate + N4-Hydroxyl-CTP
- ATP + H2O + L-Glutamine + dUTP <-> ADP + Phosphate + L-Glutamate + dCTP
- H2O + L-Glutamine + UTP + Adenosine 5-O-(3-thiotriphosphate) <-> ADP + L-Glutamate + CTP + Thiophosphate